D-alanine biosynthesis in Pediococcus pentosaceus (strain ATCC 25745 / CCUG 21536 / LMG 10740 / 183-1w)

Class: Amino-acid biosynthesis

Sub-pathway: D-alanine from L-alanine
Step 1 of 1: Alanine racemase, gene alr (PEPE_1559), UniProt Q03DZ2, EC 5.1.1.1
  L-alanine = D-alanine [RHEA:20249]
  Cofactors: pyridoxal 5'-phosphate
  Function: Catalyzes the interconversion of L-alanine and D-alanine. May also act on other amino acids.
  Evidence for the pathway: by sequence model
